One subsystem of OptFlux repository model iCce806, a genome-scale metabolic model of an organism that the file does not name: 19 reactions and 11 genes.

reaction | equation | compartment | EC | gene rule | PMID
acetohydroxy acid isomeroreductase | S 2 Acetolactate + H+ + Nicotinamide adenine dinucleotide phosphate reduced => R 2 3 Dihydroxy 3 methylbutanoate + NADP+ | cytosol | 1.1.1.86 | cce_2120 | -
dihydroxy acid dehydratase 2 3 dihydroxy 3 methylbutanoate | R 2 3 Dihydroxy 3 methylbutanoate => 3 Methyl 2 oxobutanoate + H2O | cytosol | 4.2.1.9 | cce_4400 | -
2 isopropylmalate synthase | 3 Methyl 2 oxobutanoate + Acetyl CoA + H2O => 3 Carboxy 3 hydroxy 4 methylpentanoate + CoA + H+ | cytosol | 4.1.3.12 | (cce_4008) or (cce_0248) | -
2 isopropylmalate hydratase | 2 Isopropylmaleate + H2O <=> 3 Carboxy 3 hydroxy 4 methylpentanoate | cytosol | - | cce_3504 and cce_4582 | -
valine_transaminase | 2 Oxoglutarate + L Valine <=> 3 Methyl 2 oxobutanoate + L Glutamate | cytosol | 2.6.1.42 | cce_1614 | -
isoleucine_transaminase | 2 Oxoglutarate + L Isoleucine <=> S 3 Methyl 2 oxopentanoate + L Glutamate | cytosol | 2.6.1.42 | cce_1614 | -
leucine_transaminase | 2 Oxoglutarate + L Leucine <=> 4 Methyl 2 oxopentanoate + L Glutamate | cytosol | 2.6.1.42 | cce_1614 | -
citramalate_synthase | Acetyl CoA + H2O + Pyruvate => Citramalate + CoA + H+ | cytosol | - | (cce_0248) or (cce_4008) | -
2 Methylmalate hydro lyase | Citramalate <=> 2 Methylmaleate + H2O | cytosol | 4.2.1.35 | cce_3504 and cce_4582 | -
2 methylmaleate hydro lyase | 2 Methylmaleate + H2O <=> D erythro 3 Methylmalate | cytosol | 4.2.1.35 | cce_3504 and cce_4582 | -
erythro methyl malate dehydrogenase | D erythro 3 Methylmalate + NAD+ => 2 Oxobutanoate + CO2 + Nicotinamide adenine dinucleotide reduced | cytosol | 1.1.1.85 | cce_3617 | -
Isoleucyl tRNA synthetase | ATP + L Isoleucine + tRNAIle HOX => AMP + L Isoleucyl tRNAIle + Diphosphate | cytosol | 6.1.1.5 | cce_4545 | -
3 isopropylmalate dehydrogenase | 3 Carboxy 2 hydroxy 4 methylpentanoate + NAD+ => 3 Carboxy 4 methyl 2 oxopentanoate + H+ + Nicotinamide adenine dinucleotide reduced | cytosol | 1.1.1.85 | cce_3617 | -
2 Oxo 4 methyl 3 carboxypentanoate decarboxylation | 3 Carboxy 4 methyl 2 oxopentanoate + H+ => 4 Methyl 2 oxopentanoate + CO2 | cytosol | - | - | -
3 isopropylmalate dehydratase | 3 Carboxy 2 hydroxy 4 methylpentanoate <=> 2 Isopropylmaleate + H2O | cytosol | 4.2.1.33 | cce_3504 and cce_4582 | -
ketol acid reductoisomerase 2 Aceto 2 hydroxybutanoate | S 2 Aceto 2 hydroxybutanoate + H+ + Nicotinamide adenine dinucleotide phosphate reduced => R 2 3 Dihydroxy 3 methylpentanoate + NADP+ | cytosol | 1.1.1.86 | cce_2120 | -
Dihydroxy acid dehydratase 2 3 dihydroxy 3 methylpentanoate | R 2 3 Dihydroxy 3 methylpentanoate => S 3 Methyl 2 oxopentanoate + H2O | cytosol | 4.2.1.9 | cce_4400 | -
Leucyl tRNA synthetase | ATP + L Leucine + tRNALeu HOX => AMP + L Leucyl tRNALeu + Diphosphate | cytosol | 6.1.1.4 | cce_4237 | -
Valyl tRNA synthetase | ATP + tRNAVal HOX + L Valine => AMP + Diphosphate + L Valyl tRNAVal | cytosol | 6.1.1.9 | cce_4258 | -

Subsystem: Valine Leucine and Isoleucine Metabolism